Pathway: malonyl-CoA biosynthesis
Organism: Rhizobium leguminosarum bv. trifolii (strain WSM1325)

Class: Lipid metabolism

Sub-pathway: malonyl-CoA from acetyl-CoA
Step 1 of 1: Acetyl-coenzyme A carboxylase carboxyl transferase subunit beta, gene accD (Rleg_4283), UniProt C6B119, EC 2.1.3.15
  N(6)-carboxybiotinyl-L-lysyl-[protein] + acetyl-CoA = N(6)-biotinyl-L-lysyl-[protein] + malonyl-CoA [RHEA:54728]
  Location: Cytoplasm
  Evidence for the pathway: by sequence model
